MNXR160929: Phospholipase A2 (16:0/16:0) (phosphatidylcholine)

Reaction: hexadecanoate (MNXM108) + 1-16:0-2-lysophosphatidylcholine (MNXM1091649) = Phosphatidylcholine(16:0/16:0) (MNXM1093717) + H2O (WATER)
Not balanced or not checked.
Compounds:
- hexadecanoate (MNXM108; chebi:7896), C16H31O2, charge -1, SMILES CCCCCCCCCCCCCCCC(=O)[O-]
- 1-16:0-2-lysophosphatidylcholine (MNXM1091649; biggM:1agpc160)
- Phosphatidylcholine(16:0/16:0) (MNXM1093717; biggM:pc160)
- H2O (WATER; mnx:WATER), H2O, charge 0, SMILES [H]O[H]

The same reaction in each source database:
- BiGG PLA2PC_PALM_PALM_c (Phospholipase A2 (16:0/16:0) (phosphatidylcholine)): H+ + Hexadecanoate (n-C16:0) + 1-16:0-2-lysophosphatidylcholine = H2O H2O + Phosphatidylcholine(16:0/16:0)
